# dentin sialophosphoprotein
KEGG ortholog K23573
Symbol: DSPP

Pathways
ECM-receptor interaction (map04512)
Integrin signaling (map04518)

Diseases
Hereditary dentine disorders (H00432)
Deafness, autosomal dominant (H00604)
Dentin dysplasia (H02348)

Genes in model organisms
Homo sapiens (human): DSPP
Mus musculus (house mouse): Dspp
Rattus norvegicus (rat): Dspp

References
Gu K et al. Molecular cloning of a human dentin sialophosphoprotein gene. Eur J Oral Sci 108:35-42 (2000) doi:10.1034/j.1600-0722.2000.00765.x
